MNXR135997: ribonucleoside-triphosphate reductase (UTP) (flavodoxin)

Reaction: UTP (MNXM1101474) + Flavodoxin reduced (MNXM6271) = dUTP (MNXM452) + flavodoxin (oxidized) (MNXM6270) + H2O (WATER)
Not balanced or not checked.
Compounds:
- UTP (MNXM1101474; chebi:46398), C9H11N2O15P3, charge -4, SMILES O=C1C=CN([C@@H]2O[C@H](COP(=O)([O-])OP(=O)([O-])OP(=O)([O-])[O-])[C@@H](O)[C@H]2O)C(=O)N1
- Flavodoxin reduced (MNXM6271; biggM:flxr)
- dUTP (MNXM452; chebi:61555), C9H11N2O14P3, charge -4, SMILES O=C1C=CN([C@H]2C[C@H](O)[C@@H](COP(=O)([O-])OP(=O)([O-])OP(=O)([O-])[O-])O2)C(=O)N1
- flavodoxin (oxidized) (MNXM6270; seedM:cpd15464)
- H2O (WATER; mnx:WATER), H2O, charge 0, SMILES [H]O[H]

The same reaction in each source database:
- ModelSEED rxn09238 (ribonucleoside-triphosphate reductase (UTP) (flavodoxin); RNTR4c): UTP + flavodoxin (reduced) = H2O + dUTP + flavodoxin (oxidized)
